IL1A (interleukin 1, alpha)
Signalling relations curated in SPIKE. Organism: Homo sapiens.

Member of: IL1 (family); IL1 (complex)
Upstream: CASP1 activates (+) IL1A by physical interaction. promotes its unconventional secretion [Keller 2008, PMID 18329368]
Downstream: IL1A activates (+) IL1R1 by physical interaction [Bujak 2009, PMID 19479203]
Downstream: IL1A regulates (effect not stated) APP by transcription regulation. Extracted automatically from Kegg XML filespath:hsa05010
Interacts with: HAX1 (IP) [PMID 16189514]; IL1R1 [PMID 7692435]; S100A13 (IP) [PMID 16189514]; PSMC5 (IP) [PMID 18329368]; NFKBIE (IP) [PMID 16189514]; IL1R2 [PMID 7878046]